TPP regulon
Thermus aquaticus Y51MC23, RegPrecise 3

Biological process: Thiamine biosynthesis
Effector: Thiamine pyrophosphate
Regulator family: RF00059
Regulog: TPP - Deinococcus-Thermus
Regulator type: RNA regulatory element
Size: 8 genes in 2 operons
Method: comparative genomics reconstruction; positions are relative to the first gene's start codon

Regulated operons:
- thiB-thiP. Element: GGCGTCACCGGGGGT... at -114 (score 71). Genes: thiB (TaqDRAFT_4918): Thiamin ABC transporter, substrate-binding component; thiP (TaqDRAFT_4919): Thiamin ABC transporter, permease protein.
- thiE-thiS-thiG-thiO-thiC-thiD. Element: CTGCAGGCTAGGGGT... at -177 (score 83.6). Genes: thiE (TaqDRAFT_3299): Thiamin-phosphate pyrophosphorylase (EC 2.5.1.3); thiS (TaqDRAFT_3300): Sulfur carrier protein ThiS; thiG (TaqDRAFT_3301): Thiazole biosynthesis protein ThiG; thiO (TaqDRAFT_3302): Glycine oxidase ThiO (EC 1.4.3.19); thiC (TaqDRAFT_3303): Thiamin biosynthesis protein ThiC; thiD (TaqDRAFT_3304): Phosphomethylpyrimidine kinase (EC 2.7.4.7).
